Caption: Simplified biosynthetic pathway of main Citrus flavonoids based on the detected compounds from targeted LC–MS/MS analysis, including the corresponding enzymes involved in each catalytic reaction step. F3′H—flavonoid 3′-hydroxylase, FNS II—flavone synthase II, 4′OMT—4′-O-methyltransferase; 4OMT—4-O-methyltransferase; 5OMT—5-O-methyltransferasȩ 6OMT—6-O-methyltransferasȩ 6OMT—6-O-methyltransferase; 7OMT—7-O-methyltransferase; 8OMT—8-O-methyltransferase; F6H—flavone 6-hydroxylase; F8H—flavone 8-hydroxylase; FGlucT—flavonoid glucosyltransferase; and 1,2RhaT—1,2-rhamnosyltransferase. Detected metabolites are given in orange boxes
Paper: Comparative Evaluation
of Secondary Metabolite Chemodiversity
of Citrus Genebank Collection in Greece: Can the
Peel be More than Waste?. Eftychia Martinidou, et al. J Agric Food Chem. 2024 Apr 24;72(16). PMC11190985, F7
Pathway figure: Simplified biosynthetic pathway of main Citrus flavonoids based on the detected compounds from targeted LC–MS/MS
analysis, including the corresponding enzymes involved in each catalytic
reaction step
